Organism: Homo sapiens

Regulation collected from pathway and interaction resources:
1. Signalling regulators without a cited paper, each acts on [this gene product]: AURKB, CDK1, CDK2 [HPRD, PhosphoSite, iPTMnet, phosphoELM]
2. E2F4 (Transcription factor E2F4) regulates transcription of [this gene product] [HTRIdb; PMID 17531812]
3. Phosphorylation at Ser20 by AURKB [HPRD, PhosphoSite, phosphoELM]
4. Phosphorylation at Ser24 by AURKB [HPRD, PhosphoSite, phosphoELM]
5. Phosphorylation at Thr31 by CDK1 [HPRD, PhosphoSite, phosphoELM]; CDK2 [HPRD, PhosphoSite, phosphoELM]

Intercellular roles and location: intracellular

Target: HMGN5
Identifier: P82970
Protein name: High mobility group nucleosome-binding domain-containing protein 5